MNXR154849: Beta alanyl L leucine transport via ABC system periplasm

Reaction: Beta alanylL leucine [side 1] + H(+) [side 1] + ADP [side 1] + phosphate [side 1] = Beta alanylL leucine [side 2] + ATP [side 1] + H2O [side 1]
Mass and charge balanced. Transport between compartments.
Compounds:
- Beta alanylL leucine (MNXM1092594; biggM:balaleu)
- H(+) (MNXM1; mnx:PROTON), H, charge 1, SMILES [H+]
- ADP (MNXM40333; chebi:456216), C10H12N5O10P2, charge -3, SMILES NC1=NC=NC2=C1N=CN2[C@@H]1O[C@H](COP(=O)([O-])OP(=O)([O-])[O-])[C@@H](O)[C@H]1O
- phosphate (MNXM9; chebi:43474), HO4P, charge -2, SMILES [H]OP(=O)([O-])[O-]
- ATP (MNXM3; chebi:30616), C10H12N5O13P3, charge -4, SMILES NC1=NC=NC2=C1N=CN2[C@@H]1O[C@H](COP(=O)([O-])OP(=O)([O-])OP(=O)([O-])[O-])[C@@H](O)[C@H]1O
- H2O (WATER; mnx:WATER), H2O, charge 0, SMILES [H]O[H]

The same reaction in each source database:
- BiGG BALALEUabcpp (Beta alanyl L leucine transport via ABC system periplasm): ADP C10H12N5O10P2 [cytosol] + H+ [cytosol] + Phosphate [cytosol] + Beta alanylL leucine [cytosol] = ATP C10H12N5O13P3 [cytosol] + H2O H2O [cytosol] + Beta alanylL leucine [periplasm]
